Complex: High-throughput cluster 344
Organism: Saccharomyces cerevisiae S288C
Source: YHTP2008, clusters from affinity purification and mass spectrometry

Subunits:
- DSS4
- YPT1

Related known complex: YPT1p-MRS6p complex